Calcium
Mesocricetus auratus, Comparative Toxicogenomics Database, MeSH D002118

Interactions in context:
- Calcium inhibits the reaction [CACNA1D protein results in increased transport of Barium] (PMID 11435619)
- [GIP protein co-treated with Glucose] results in increased abundance of Calcium (PMID 9202216)
- triphenyltin chloride inhibits the reaction [[GIP protein co-treated with Glucose] results in increased abundance of Calcium] (PMID 9202216)
